Candidate Homo sapiens genes, from OCR of the figure and alias matching: COX5B, COX17, COX11, COX6B2, COX6A2, COX6B1, COX6A1, COX10, COX8C, COX4I1, COX8A, COX7B2, KAT5, MAPK3, COX4I2, COX5A, IRF6, COX7A1, HPGDS, CD36, COX7A2, COX15, MAPK1, COX7B

Caption: Topology of the signaling and metabolic pathway of eicosanoid production in human. The known pathway topology was simplified by Gupta et al. [] based on the availability of metabolite concentration data in their experiments. The rectangles show the metabolites and the solid arrows indicate the metabolic transformations involved. The ellipses with dashed borders show the enzymes catalyzing the metabolic transformations between two metabolites that are neighboring it in the graph. The dashed lines denote the effect of enzymes and molecules on the activity of enzymes.
Paper: How informative is your kinetic model?: using resampling methods for model invalidation. Dicle Hasdemir, et al. BMC Syst Biol. 2014;8:61-61. PMC4046068, Figure 8
Pathway figure: Topology of the signaling and metabolic pathway of eicosanoid production in human
